MNXR109567: 2,4-dichlorophenoxyacetate alpha-ketoglutarate dioxygenase

Reaction: 2-oxoglutarate + (2,4-dichlorophenoxy)acetate + O2 = CO2 + succinate + 2,4-dichlorophenol + glyoxylate
Mass and charge balanced.
Compounds:
- 2-oxoglutarate (MNXM1368744; chebi:16810), C5H4O5, charge -2, SMILES O=C([O-])CCC(=O)C(=O)[O-]
- (2,4-dichlorophenoxy)acetate (MNXM5364; chebi:19351), C8H5Cl2O3, charge -1, SMILES O=C([O-])COC1=C(Cl)C=C(Cl)C=C1
- O2 (MNXM735438; chebi:15379), O2, charge 0, SMILES O=O
- CO2 (MNXM13; chebi:16526), CO2, charge 0, SMILES O=C=O
- succinate (MNXM25; chebi:30031), C4H4O4, charge -2, SMILES O=C([O-])CCC(=O)[O-]
- 2,4-dichlorophenol (MNXM2600; chebi:16738), C6H4Cl2O, charge 0, SMILES OC1=C(Cl)C=C(Cl)C=C1
- glyoxylate (MNXM69; chebi:36655), C2HO3, charge -1, SMILES O=CC(=O)[O-]
EC numbers: 1.14.11; 1.14.11.-

The same reaction in each source database:
- KEGG R05419: 2,4-Dichlorophenoxyacetate + 2-Oxoglutarate + Oxygen <=> 2,4-Dichlorophenol + Glyoxylate + Succinate + CO2
- MetaCyc RXN-9863 (2,4-dichlorophenoxyacetate alpha-ketoglutarate dioxygenase): 2,4-dichlorophenoxyacetate + 2-oxoglutarate + dioxygen => 2,4-dichlorophenol + glyoxylate + succinate + CO2
- Rhea 48984: (2,4-dichlorophenoxy)acetate + 2-oxoglutarate + O2 = 2,4-dichlorophenol + glyoxylate + succinate + CO2
- ModelSEED rxn03719 (2,4-dichlorophenoxyacetate alpha-ketoglutarate dioxygenase; RXN-9863.c): O2 + 2-Oxoglutarate + 2,4-D = CO2 + Succinate + Glyoxalate + 2,4-Dichlorophenol
- ModelSEED rxn06912 (R05419; 2,4-dichlorophenoxyacetate alpha-ketoglutarate dioxygenase): O2 + 2-Oxoglutarate + 2,4-D = CO2 + Succinate + Glyoxalate + 2,4-Dichlorophenol
